SSTR3 (somatostatin receptor 3)
Signalling relations curated in SPIKE. Organism: Homo sapiens.

Member of: Rhodopsin-gamma (family)
Interacts with: MPDZ [PMID 19071123]; TP53 (IP) [PMID 16713569]